Organism: Homo sapiens
EC: 3.6.4.13
Specific function: Involved in pre-mRNA splicing and its phosphorylated form (by SRPK2) is required for spliceosomal B complex formation.

## Associated metabolites
Adenosine triphosphate; Water; ADP; Phosphate

## Pathways
Spliceosome (map03040)

## Gene Ontology
Biological process: cis assembly of pre-catalytic spliceosome
Cellular component: nucleoplasm; U5 snRNP; catalytic step 2 spliceosome; plasma membrane; mitochondrion
Molecular function: nucleic acid binding; ATP-dependent RNA helicase activity; ATP binding

Protein: Probable ATP-dependent RNA helicase DDX23 (gene DDX23, UniProt Q9BUQ8, HMDBP11666, locus 12q13.12); also called 100 kDa U5 snRNP-specific protein, DEAD box protein 23, PRP28 homolog, U5-100kD